TUBA1C (tubulin, alpha 1c)
Signalling relations curated in SPIKE. Organism: Homo sapiens.

- Member of: Tubulin alpha (family)
- Interacts with: MAP3K3 (IP) [PMID 14743216]; TJP1 (Y2H) [PMID 16944923, 17145710]